Organism: Homo sapiens

Regulation collected from pathway and interaction resources:
AR (Androgen receptor) regulates transcription of [this gene product] [HTRIdb; PMID 20610535]
FOXP3 (Forkhead box protein P3) regulates transcription of [this gene product] [HTRIdb; PMID 20554955]
Binding partners, no direction known: RAB27A [HINT, HPRD, HuRI, IntAct; PMID 11773082, 33961781, 12590134, 32296183]

Intercellular roles and location: adhesion, cell adhesion, intracellular, plasma membrane

Target: SYTL3
Identifier: Q4VX76
Protein name: Synaptotagmin-like protein 3